FGGY (Homo sapiens): relations recorded in Comparative Toxicogenomics Database

FGGY is affected by 2,3,7,8-tetrachlorodibenzodioxine [PMID 19692669, 19770486, 21215274]; 3,3',4,4',5-pentachlorobiphenyl [PMID 19692669]; 4,4'-sulfonyldiphenol [PMID 31601247]; Aflatoxin B2 alpha [PMID 30157460]; Arsenic [PMID 25304211, 32525701]; N-Nitrosopyrrolidine [PMID 32234424]; O-methyleugenol [PMID 32234424]; aflatoxin B1 [PMID 19770486, 20106945, 21641981, 22100608, 27153756, 30157460]; alpha phellandrene [PMID 25075043]; atrazine [PMID 22378314]; benzo[a]pyrene [PMID 19770486, 20106945, 21632981, 22316170, 26238291, 27901495 and 1 more]; benzo[a]pyrene diol epoxide I [PMID 26238291]; benzo[e]pyrene [PMID 30157460]; bisphenol A [PMID 25594700, 27685785, 29220483, 31601247, 32145629]; cadmium dichloride [PMID 21457566]; cisplatin [PMID 22023808, 27594783]; cyclosporin A [PMID 19770486, 20106945]; ethylparaben [PMID 37690743]; fulvestrant [PMID 31601247]; methapyrilene [PMID 30157460]; methylmercury chloride [PMID 28001369]; nickel atom [PMID 25583101]; paracetamol [PMID 29067470]; sunitinib [PMID 31533062]; thapsigargin [PMID 22378314].
FGGY is affected by tunicamycin [PMID 22378314]; urethane [PMID 28818685]; valproic acid [PMID 25979313].